mancozeb
Rattus norvegicus, Comparative Toxicogenomics Database, MeSH C013099

Mancozeb results in decreased activity of protein:
- Aldh2, Aldh5a1 (PMID 17010440)
- Cat (PMID 29283200)
- Cyp1a1 (PMID 1946188)
- Tpo (PMID 9418944)

Mancozeb affects the activity of protein:
- Ache, Got1, Gpt (PMID 10641187)

Mancozeb results in decreased expression of protein:
- Bcl2, Myc (PMID 16005924)

Mancozeb results in increased expression of protein:
- Ddit4 (PMID 24764117)
- Myc (PMID 16005924)

Mancozeb results in increased activity of protein:
- Kcnq2 (PMID 23542819)

Mancozeb affects the expression of mRNA:
- Kiss1 (PMID 23660487)

Interactions in context:
- [carbendazim co-treated with mancozeb] results in increased activity of ACHE protein (PMID 33217513)
- alpha-Tocopherol inhibits the reaction [mancozeb results in decreased expression of BCL2 protein] (PMID 16005924)
- Colforsin inhibits the reaction [mancozeb results in decreased activity of CAT protein] (PMID 29283200)
- [2-cyano-N-((ethylamino)carbonyl)-2-(methoxyimino)acetamide co-treated with mancozeb] results in increased expression of GPT protein (PMID 37009748)
- Resveratrol inhibits the reaction [[2-cyano-N-((ethylamino)carbonyl)-2-(methoxyimino)acetamide co-treated with mancozeb] results in increased expression of GPT protein] (PMID 37009748)
- alpha-Tocopherol inhibits the reaction [mancozeb results in decreased expression of MYC protein] (PMID 16005924)

Effects on cell and tissue processes:
- Colforsin inhibits the reaction [mancozeb results in decreased 3beta-hydroxysteroid dehydrogenase activity], in Testis (PMID 29283200)
- mancozeb results in decreased 3beta-hydroxysteroid dehydrogenase activity, in Testis (PMID 29283200)
- [mancozeb co-treated with 1-Methyl-4-phenylpyridinium] results in increased cell death, in PC12 Cells (PMID 23744253)
- SN50 peptide inhibits the reaction [[mancozeb co-treated with 1-Methyl-4-phenylpyridinium] results in increased cell death], in PC12 Cells (PMID 23744253)
- DDIT4 mutant form inhibits the reaction [mancozeb results in decreased cell population proliferation], in PC12 Cells (PMID 24764117)
- [mancozeb co-treated with 1-Methyl-4-phenylpyridinium] results in decreased cell population proliferation, in PC12 Cells (PMID 23744253)
- mancozeb promotes the reaction [1-Methyl-4-phenylpyridinium results in decreased cell population proliferation], in PC12 Cells (PMID 24764117)
- mancozeb results in decreased cell population proliferation, in PC12 Cells (PMID 24764117)
- mancozeb results in increased cell population proliferation, in Pituitary Gland, Cell Line, Tumor (PMID 25684042)
- SN50 peptide inhibits the reaction [[mancozeb co-treated with 1-Methyl-4-phenylpyridinium] results in decreased cell population proliferation], in PC12 Cells (PMID 23744253)
- [acephate co-treated with carbendazim co-treated with mancozeb] results in increased cellular response to DNA damage stimulus, in Liver (PMID 33217513)
- [acephate co-treated with mancozeb] results in increased cellular response to DNA damage stimulus, in Liver (PMID 33217513)
- [carbendazim co-treated with mancozeb] results in increased cellular response to DNA damage stimulus, in Liver (PMID 33217513)
- mancozeb results in increased cellular response to DNA damage stimulus, in PC12 Cells (PMID 24764117)
- mancozeb results in increased cellular response to DNA damage stimulus, in Liver (PMID 33217513)
- [2-cyano-N-((ethylamino)carbonyl)-2-(methoxyimino)acetamide co-treated with mancozeb] affects cholesterol metabolic process, in Serum (PMID 37009748)
- [[2-cyano-N-((ethylamino)carbonyl)-2-(methoxyimino)acetamide co-treated with mancozeb] affects cholesterol metabolic process] which results in increased abundance of Cholesterol, in Serum (PMID 37009748)
- Resveratrol inhibits the reaction [[[2-cyano-N-((ethylamino)carbonyl)-2-(methoxyimino)acetamide co-treated with mancozeb] affects cholesterol metabolic process] which results in increased abundance of Cholesterol], in Serum (PMID 37009748)
- [2-cyano-N-((ethylamino)carbonyl)-2-(methoxyimino)acetamide co-treated with mancozeb] affects glucose metabolic process, in Serum (PMID 37009748)
- [[2-cyano-N-((ethylamino)carbonyl)-2-(methoxyimino)acetamide co-treated with mancozeb] affects glucose metabolic process] which results in decreased abundance of Glucose, in Serum (PMID 37009748)
- Resveratrol inhibits the reaction [[[2-cyano-N-((ethylamino)carbonyl)-2-(methoxyimino)acetamide co-treated with mancozeb] affects glucose metabolic process] which results in decreased abundance of Glucose], in Serum (PMID 37009748)
- Colforsin inhibits the reaction [mancozeb results in decreased glutathione biosynthetic process], in Testis (PMID 29283200)
- Colforsin inhibits the reaction [mancozeb results in decreased glutathione biosynthetic process], in Epididymis (PMID 29283200)
- mancozeb results in decreased glutathione biosynthetic process, in Testis (PMID 29283200)
- mancozeb results in decreased glutathione biosynthetic process, in Epididymis (PMID 29283200)
- [carbendazim co-treated with mancozeb] affects glutathione metabolic process, in Liver (PMID 33217513)
- [[carbendazim co-treated with mancozeb] affects glutathione metabolic process] which results in increased abundance of Glutathione, in Liver (PMID 33217513)
- mancozeb affects glutathione metabolic process, in Liver (PMID 33217513)
- [mancozeb affects glutathione metabolic process] which results in increased abundance of Glutathione, in Liver (PMID 33217513)
- [acephate co-treated with carbendazim co-treated with mancozeb] results in increased glutathione peroxidase activity, in Liver (PMID 33217513)
- [acephate co-treated with mancozeb] results in increased glutathione peroxidase activity, in Liver (PMID 33217513)
- [carbendazim co-treated with mancozeb] results in increased glutathione peroxidase activity, in Liver (PMID 33217513)
- [acephate co-treated with mancozeb] results in increased glutathione transferase activity, in Liver (PMID 33217513)
- [mancozeb co-treated with carbendazim] results in increased glutathione transferase activity, in Liver (PMID 33217513)
- mancozeb results in increased glutathione transferase activity, in Liver (PMID 33217513)
- [acephate co-treated with mancozeb co-treated with carbendazim] affects lipid catabolic process, in Liver (PMID 33217513)
- [[acephate co-treated with mancozeb co-treated with carbendazim] affects lipid catabolic process] which results in decreased abundance of Thiobarbituric Acid Reactive Substances, in Liver (PMID 33217513)
- Colforsin inhibits the reaction [mancozeb results in increased lipid catabolic process], in Testis (PMID 29283200)
- Colforsin inhibits the reaction [mancozeb results in increased lipid catabolic process], in Epididymis (PMID 29283200)
- mancozeb affects lipid catabolic process, in Liver (PMID 33217513)
- [mancozeb affects lipid catabolic process] which results in decreased abundance of Thiobarbituric Acid Reactive Substances, in Liver (PMID 33217513)
- [mancozeb co-treated with acephate] affects lipid catabolic process, in Liver (PMID 33217513)
- [[mancozeb co-treated with acephate] affects lipid catabolic process] which results in decreased abundance of Thiobarbituric Acid Reactive Substances, in Liver (PMID 33217513)
- [mancozeb co-treated with carbendazim] affects lipid catabolic process, in Liver (PMID 33217513)
- [[mancozeb co-treated with carbendazim] affects lipid catabolic process] which results in decreased abundance of Thiobarbituric Acid Reactive Substances, in Liver (PMID 33217513)
- mancozeb results in increased lipid catabolic process, in Testis (PMID 29283200)
- mancozeb results in increased lipid catabolic process, in Epididymis (PMID 29283200)
- mancozeb results in increased positive regulation of DNA-binding transcription factor activity, in Pituitary Gland, Cell Line, Tumor (PMID 28973306)
- Colforsin inhibits the reaction [mancozeb results in decreased spermatogenesis], in Testis (PMID 29283200)
- mancozeb results in decreased spermatogenesis, in Testis (PMID 29283200)
- Colforsin inhibits the reaction [mancozeb results in decreased sperm motility], in Epididymis (PMID 29283200)
- mancozeb results in decreased sperm motility, in Epididymis (PMID 29283200)
- Colforsin inhibits the reaction [mancozeb results in decreased superoxide dismutase activity], in Testis (PMID 29283200)
- Colforsin inhibits the reaction [mancozeb results in decreased superoxide dismutase activity], in Epididymis (PMID 29283200)
- mancozeb results in decreased superoxide dismutase activity, in Testis (PMID 29283200)
- mancozeb results in decreased superoxide dismutase activity, in Epididymis (PMID 29283200)
- Colforsin inhibits the reaction [mancozeb results in decreased testosterone 17-beta-dehydrogenase (NADP+) activity], in Testis (PMID 29283200)
- mancozeb results in decreased testosterone 17-beta-dehydrogenase (NADP+) activity, in Testis (PMID 29283200)
- Colforsin inhibits the reaction [mancozeb results in decreased testosterone biosynthetic process], in Serum (PMID 29283200)
- mancozeb results in decreased testosterone biosynthetic process, in Serum (PMID 29283200)
- [2-cyano-N-((ethylamino)carbonyl)-2-(methoxyimino)acetamide co-treated with mancozeb] affects triglyceride metabolic process, in Serum (PMID 37009748)
- [[2-cyano-N-((ethylamino)carbonyl)-2-(methoxyimino)acetamide co-treated with mancozeb] affects triglyceride metabolic process] which results in increased abundance of Triglycerides, in Serum (PMID 37009748)
- Resveratrol inhibits the reaction [[[2-cyano-N-((ethylamino)carbonyl)-2-(methoxyimino)acetamide co-treated with mancozeb] affects triglyceride metabolic process] which results in increased abundance of Triglycerides], in Serum (PMID 37009748)
